Hydroxycarboxylic acid receptor 3
Homo sapiens, CORUM

The deorphanized niacin receptor subtypes NIACR1 (GPR109A) and NIACR2 (GPR109B) play an essential role in the regulation of metabolic processes and immune reactions. Both receptors belong to the G-protein-coupled receptor (GPCR) family. The extent of homo- and hetero-dimerization of the niacin receptors did not vary after activation of the receptors with selective agonists, indicating that the dimerization state of NIACR1 and NIACR2 is not regulated by ligand binding. Detection of niacin receptor dimers in both plasma membrane- and endoplasmic reticulum-enriched fractions suggests that they are formed early in the biosynthetic pathway (PMID: 20380810).

Synonyms: HCAR3 homodimer; Niacin receptor 2
Functions: G protein-coupled receptor signaling pathway; nicotinic acid receptor activity
Cell line: HEK293 cells
Reference: PMID 20380810

Subunits (1):
- HCAR3 (hydroxycarboxylic acid receptor 3): Hydroxycarboxylic acid receptor 3; 2 copies
